PABPN1 protein (gene PABPN1, UniProt A2VE34, BMDBP01655)

Organism: Bos taurus
Type: enzyme
General function: Involved in nucleic acid binding

Associated metabolites
trans-Aconitic acid